MNXR205818: reaction in the MetaNetX namespace

Reaction: urate [side 1] + ibuprofen [side 2] = urate [side 2] + ibuprofen [side 1]
Mass and charge balanced. Transport between compartments.

The same reaction in each source database:
- VMH IBUP_Rtdhep: Urate [cytosol] + ibuprofen-R [extracellular] => Urate [extracellular] + ibuprofen-R [cytosol]
- VMH IBUP_Stdhep: Urate [cytosol] + ibuprofen-S [extracellular] => Urate [extracellular] + ibuprofen-S [cytosol]
